A drug group

[Class]
- Cardiovascular agent
- DG01653  Antiarrhythmics
- DG01652  Class I antiarrhythmic agent

This drug group is Class Ic antiarrhythmic agent.
KEGG drug group DG01650

[Members]
- Propafenone
- D08435  Propafenone (INN)
- D00640  Propafenone hydrochloride (JP19/USP)  <JP/US>
- Flecainide
- D07962  Flecainide (INN)
- D00638  Flecainide acetate (JP19/USP)  <JP/US>
- Lorcainide
- D08020  Lorcainide (INN)
- D04778  Lorcainide hydrochloride (USAN)
- Encainide
- D07894  Encainide (INN)
- D03991  Encainide hydrochloride (USAN)
- D10503  Ethacizine
- Pilsicainide
- D08377  Pilsicainide (INN)
- D01554  Pilsicainide hydrochloride hydrate (JP19)  <JP>

[Comment]
- ATC code: C01BC
